bbs1 (ZFIN:ZDB-GENE-060126-1)
Organism: Danio rerio
Type: Gene Ontology causal activity model

Annotated activities:
- bbs1 acts causally upstream of or within determination of left/right symmetry [PMID 18381349]
- bbs1 acts causally upstream of or within heart looping [PMID 24069149]
- bbs1 acts causally upstream of or within convergent extension [PMID 17906624]
- bbs1 acts causally upstream of or within left/right pattern formation [PMID 24069149]
- bbs1 acts causally upstream of or within pectoral fin development [PMID 18381349]
- bbs1 acts causally upstream of or within cilium movement [PMID 24069149]
- bbs1 acts causally upstream of or within convergent extension involved in gastrulation [PMID 16582908]
- bbs1 acts causally upstream of or within regulation of type B pancreatic cell proliferation [PMID 26494903]
- bbs1 acts causally upstream of or within gastrulation [PMID 20498079]
- bbs1 acts causally upstream of or within melanosome transport [PMID 18381349]
- bbs1 acts causally upstream of or within regulation of Notch signaling pathway [PMID 24681783]
- bbs1 acts causally upstream of or within Kupffer's vesicle development [PMID 18381349]
- bbs1 acts causally upstream of or within convergent extension involved in axis elongation [PMID 24069149]